chloroxylenol
Xenopus laevis, Comparative Toxicogenomics Database, MeSH C007027

Interactions in context:
- chloroxylenol inhibits the reaction [[6-fluorotestosterone co-treated with Norgestrel] binds to and results in increased activity of AR.L protein] (PMID 33049310)
- chloroxylenol binds to and results in increased activity of ESR1.L protein (PMID 33049310)
- chloroxylenol binds to and results in increased activity of ESR2.L protein (PMID 33049310)
- chloroxylenol binds to and results in increased activity of THRA.L protein (PMID 33049310)
